Relations of Homo sapiens PLSCR5 in Comparative Toxicogenomics Database, through Pathway Commons
Pathway Commons computed the links between genes from records about chemicals. Many just mean that two genes share a chemical or a treatment in the cited papers.

PLSCR5 is affected by (+)-catechin [PMID 24763279]; CGP 52608 [PMID 28238834]; aflatoxin B1 [PMID 27153756]; benzo[a]pyrene [PMID 27901495]; triclosan [PMID 30510588].
PLSCR5 is in a complex with RORA.